Activation, Dendritic Cells
Key event 398, AOP-Wiki

Level of organisation: Cellular
Cell type: dendritic cell
Component: process cell activation (GO:0001775), action increased
Component: process MHC protein complex assembly (GO:0002396), action increased
Upstream events: Covalent Binding, Protein; Increased, secretion of proinflammatory mediators; Activation, Keratinocytes
Downstream events: Activation/Proliferation, T-cells
Taxa (evidence): mouse (high), human (high)

Part of:
- Covalent Binding, Protein, leading to Increase, Allergic Respiratory Hypersensitivity Response (AOP 39, as key event)
- Covalent Protein binding leading to Skin Sensitisation (AOP 40, as key event)

How it works:
Immature epidermal dendritic cells, known as Langerhans cells, and dermal dendritic cells serve as antigen-presenting cells ([1];[2];[3];[4]). In this role, they recognize and internalize the hapten-protein complex formed during covalent binding leading to their activation. Subsequently, the dendritic cell loses its ability to seize new hapten-protein complexes and gains the potential to display the allergen-MHC-complex to naive T-cells; this process is often referred to as dendritic cell maturation. Simultaneously, under the influence of fibroblast- blood endothelial- and lymph endothelial chemokines (e.g. CCL19, CCL21) and epidermal cytokines (e.g. interleukin (IL), IL-1 α, IL-1β, IL-18, tumour necrosis factor alpha (TNF-α)) maturing dendritic cells migrate from the epidermis to the dermis of the skin and then to the proximal lymph nodes, where they can present the hapten-protein complex to T-cells via a major histocompatibility complex (MHC) molecule ([5];[6]). Dendritic cell activation, upon exposure to hapten-protein complexes also leads to functional changes in the cells. For example, there are changes in chemokine secretion, cytokine secretion and in the expression of chemokine receptors (see[3]). Additionally, during dendritic cell maturation MHC, co-stimulatory and intercellular adhesion molecules (e.g. CD40, CD86, and DC11 and CD54, respectively) are up-regulated (see[3];[4];[7]). Signal transduction cascades precede changes in expression of surface proteins markers and chemokine or cytokine secretion. In fact, there is evidence that during the response, hapten-protein complexes can react with cell surface proteins and activate mitogen-activated protein kinase signalling pathway. In particular, the biochemical pathway involving extracellulare signal-regulating kinases- the c-jun N-terminal kinases and the p38 kinases have been shown to be activated upon exposure to protein-binding chemicals[8]. These pathways are of particular importance in keratinocytes and dendritic cell response to protein-hapten complexes. Components of signal transduction pathways are kinases, which phosphorylate and dephosphorylate a variety of substrates in order to elicit a change in the expression or secretion of target molecules. As a result, components of the signal transduction cascade are thought to be biomarkers[9]. Investigations into the possible role of calcium influx as an early event in dendritic cell activation suggest that calcium influx is a second event following reactive oxygen species induction[10];[11].

How it is measured or detected:
Omic studies
Genomic and proteomic studies also have the potential to reveal biomarkers in dendritic cell-based assays. Custom designed arrays or quantitative polymerase chain reaction (PCR) of selected genes have been used to highlight the reaction of dendritic cells (see[3]). VITOSENS, an assay that uses human CD34+ progenitor-derived dendritic cells (CD34-DC), is based on the differential expression of the cAMP-responsive element modulator (CREM) and monocyte chemotactic protein-1 receptor (CCR2)[12]. Genomic signatures have been also developed for the identification of human sensitising chemicals: a biomarker signature, the Genomic Allergen Rapid Detection test (GARD) based on the human myelomonocytic cell line MUTZ-3[13] and a genomic platform, SENSIS, which consists of measuring the over-expression of 3 sets of genes, that may allow the in vitro assessment of the sensitising potential of a compound[14].
In Vitro Assays for Cell Surface Markers, Cytokines, and Chemokines
Alterations in intercellular adhesion molecules, cytokines, and chemokines are part of the immunology response which can serve as biomarkers. Since dendritic cell maturation upon exposure to hapten-protein complexes is accompanied by changes in surface marker expression, these surface markers are perceived as promising candidates as primary biomarkers of dendritic cell activation for the development of cell-based in vitro assays. While a variety of surface markers have been described to be up-regulated upon dendritic cell maturation, a review of the literature reveals that CD86 expression, followed by CD54 and CD40, are the most extensively studied intercellular adhesion and co-stimulator molecules to date. The human Cell Line Activation Test (h-CLAT) reported flow cytometry results for CD86 and CD54 expression in THP-1 cells[15];[16]. An OECD Test Guideline for the h-CLAT is currently under review. The h-CLAT protocol can be found in the EURL ECVAM Database Service on Alternative Methods to animal experimentation (DB-ALM): Protocol No158 for human Cell Line Activation Test (h-CLAT)[17]. Other studies with THP-1 cells include that of An et al. (2009). Another assay, the myeloid U937 skin sensitisation test (U-SENS), is based as well on the measurement of CD86 by flow cytometry[18];[19];[20]). In addition to that, a variety of cytokines have been studied in relationship to skin sensitizers[4]. IL-8 is a promising chemokine for distinguishing sensitisers from non-sensitisers. Quantification of IL-8 can be performed by Enzyme Linked Immunosorbent Assay, a technique that is far simpler and amenable to high throughput screening than the flow cytometry technique used to measure CD86 expression[3]. The expression of other cytokines linked to skin sensitisers include IL-1 α, IL-1β, IL-18, and TNF-α form the basis for other dendritic cell assays.
While some respiratory sensitizers have been assessed, it is unclear whether this event is distinct between skin and respiratory sensitizers. (dos Santos et al., 2009) The genomic allergen rapid detection (GARD) test is an MUTZ-3-based assay for assessing chemical sensitizers utilizing genomic biomarker prediction signatures to generate prediction calls of unknown chemicals such as skin sensitizers, respiratory sensitizers, or nonsensitizers, including irritants. (Johannsen et al., 2011) Preliminary data on the performance of the GARD for assessing chemical respiratory sensitizers using transcriptional readouts of a genomic biomarker signature indicated 80% accuracy. (Forreryd, et al., 2015)
There are several in vitro assays available to assess DC maturation; the most advanced is the h-CLAT, which determines changes in CD86 and CD54 levels on THP-1 cell.(Ashikaga, et al., 2006, Sakaguchi, et al., 2006) However, only limited data are available substantiating its performance on chemical respiratory sensitizers. (Basketter, et al. 2017) Several assays similar to the h-CLAT have emerged over time and are currently in the process of being validated (e.g., the MUSST measuring CD86 responses by U937 cells), but again no or minimal information is available to assess assay performance in detecting respiratory sensitizers. The MUTZ-3 cell line is also being investigated for the potential to assess the capacity of a chemical to induce LC migration. The discriminating feature of the assay is that irritant-induced migration is CCL5 dependent, while sensitizer-induced migration is CXCL12 dependent. The readout of the test is the ratio between migration toward CXCL12 or to CCL5. Despite its complexity, the assay seems to be relatively well transferable.(Rees et al., 2011)
Overview table: How it is measured or detected
Method(s) | Reference | URL | Regulatory Acceptance | Validated | Non Validated
h-CLAT | draft TG under discussion at OECD | [1] | | X |
DB-ALM | [2]
EURL ECVAM Recommendation | [3]
Ashiga et al., 2015 | [4]
Genomic Allergen Rapid Detection test (GARD) | Johansson et al., 2013 | [5] | | | X
VitroSens | Hooyberghs et al., 2008 | [6] | | | X

Taxonomic applicability:
The main in vitro assays currently used and based on dendritic cells activation use human dendritic-cell-like cell lines (e.g. THP-1, U-937, MTZ-3)[3]. In addition to that some assays were performed on murine models[5].

References:
- ↑ Ryan CA, Gerberick GF, Gildea LA, Hulette BC, Bettis CJ, Cumberbatch M, Dearman RJ, Kimber I. 2005. Interactions of contact allergens with dendritic cells: opportunities and challenges for the development of novel approaches to hazard assessment. Toxicol. Sci. 88: 4-11.
- ↑ Ryan CA, Kimber I, Basketter, DA, Pallardy M, Gildea LA, Gerberick GF. 2007. Dendritic cells and skin sensitisation. Biological roles and uses in hazard identification. Toxicol. Appl. Pharmacol. 221: 384-394.
- ↑ 3.0 3.1 3.2 3.3 3.4 3.5 dos Santos GG, Reinders J, Ouwhand K, Rustemeyer T, Scheper RJ, Gibbs S. 2009. Progress on the development of human in vitro dendritic cell based assays for assessment of skin sensitizing potential of compounds. Toxicol. Appl. Pharmacol. 236: 372-382.
- ↑ 4.0 4.1 4.2 Kimber I, Basketter DA, Gerberick GF, Ryan CA, Dearman, R.J. 2011. Chemical allergy: Translating biology into hazard characterization. Toxicol. Sci. 120(S1): S238-S268.
- ↑ 5.0 5.1 Antonopoulos C, Cumberbatch M, Mee JB, Dearman RJ, Wei XQ, Liew FY, Kimber I, Groves RW. 2008. IL-18 is a key proximal mediator of contact hypersensitivity and allergen induced Langerhans cell migration in murine epidermis. J. Leukoc. Biol. 83: 361-367.
- ↑ Ouwehand K, Santegoets SJAM, Bruynzeel DP, Scheper RJ, de Gruijl TD, Gibbs S. 2008. CXCL12 is essential for migration of activated Langerhans cells for epidermis to dermis. Eur. J. Immunol. 38: 3050-3059.
- ↑ Vandebriel RJ and van Loveren H. 2010. Non-animal sensitisation testing: State-of-the-art. Crit. Rev. Toxicol. 40: 389-404.
- ↑ Trompezinski S, Migdal C, Tailhardat M, Le Varlet B, Courtellemont P, Haftek M and Serres M. 2008. Charaterization of early events involved in human dendritic cell maturation induced by sensitizers: cross talk between MAPK signalling pathways. Toxicol. Appl. Pharmacol. 230: 397-406.
- ↑ Lambrechts N, Vanheel H, Hooyberghs J, De Boever P, Witters H, Van Den Heuval R, Van Tendeloom V, Nelissen I, Schoeters G. 2010. Gene markers in dendritic cells unravel pieces of the skin sensitisation puzzle. Toxicol. Letters 196: 95-103.
- ↑ Migdal C, Tailhardat M, Courtellemont P, Haftek M, Serres M. 2010. Responsiveness of human monocyte-derived dendritic cells to thimerosal and mercury derivatives. Toxicol. Appl. Pharmacol. 246: 66-73.
- ↑ Aeby P, Ashikaga T, Bessou-Touya S, Schapky A, Geberick F, Kern P, Marrec-Fairley M, Maxwell G, Ovigne JM, Sakaguchi H, Reisinger K, Tailhardat M, Martinozzi-Teisser S, Winkler P. 2010. Identifying and characterizing chemical skin sensitizers without animal testing; Colipa’s research and methods development program. Toxicol. In Vitro 24: 1465-1473.
- ↑ Hooyberghs J, Schoeters E, Lambrechts N, Nelissen I, Witters H, Schoeters G, Van Den Heuvel R. 2008. A cell-based in vitro alternative to identify skin sensitizers by gene expression. Toxicol. Appl. Pharmacol. 231: 103-111.
- ↑ Borrebaeck CA and Wingren C. 2009. Design of high-density antibody microarrays for disease proteomics: key technological issues. J. Proteomics 72: 928-935.
- ↑ Groux H and Sabatier JM. 2010. Polypeptides for the in vitro assessment of the sensitising potential of a test compound. International Application Patent No.: PCT/EP2010/055895.
- ↑ Sakaguchi H, Ashikaga T, Miyazawa M, Kosaka N, Ito Y, Yoneyama K, Sono S, Itagaki H, Toyoda H, Suzuki H. 2009. The relationship between CD86/CD54 expression and THP-1 cell viability in an in vitro skin sensitisation test-human cell line activation test (h-CLAT). Cell Biol. Toxicol. 25: 109-126.
- ↑ Ashikaga T, Sakaguchi H, Sono S, Kosaka N, Ishikawa M, Nukada Y, Miyazawa M, Ito Y, Nishiyama N, Itagaki H. 2010. A comparative evaluation of in vitro skin sensitisation tests: the human cell-line activation test (h-CLAT) versus the local lymph node assay (LLNA). Altern. Lab. Anim. 38:275-84.
- ↑ EURL ECVAM DB-ALM. Protocol No158: Human Cell Line Activation Test (h-CLAT) Available on: http://ecvam-dbalm.jrc.ec.europa.eu/.
- ↑ Ade N, Martinozzi-Teissier S, Pallaardy M, Rousset F. 2006. Activation of U937 cells by contact sensitizers: CD86 expression is independent of apoptosis. J. Immunotoxicol. 3: 189-197.
- ↑ Python F, Goebel C, Aeby P. 2007. Assessment of the U937 cell line for detection of contact allergens. Toxicol. Appl. Pharmacol. 220: 113-124.
- ↑ Ovigne JM, Martinozzi-Teissier S, Verda D, Abdou D, Piroird C, Ade N, Rousset F. 2008. The MUSST for in vitro skin sensitisation prediction: Applicability domains and complementary protocols to adapt to the physico-chemical diversity of chemicals. Toxicology Letters, 180: Supplement 1, 5, S216.
ASHIKAGA T, YOSHIDA Y, HIROTA M, YONEYAMA K, ITAGAKI H, SAKAGUCHI H, MIYAZAWA M, ITO Y, SUZUKI H, TOYODA H. 2006. Development of an in vitro skin sensitization test using human cell lines: the human Cell Line Activation Test (h-CLAT). I. Optimization of the h-CLAT protocol. Toxicol In Vitro. 20(5), 767-73.
BASKETTER, D., POOLE, A., KIMBER, I., 2017. Behaviour of chemical respiratory allergens in novel predictive methods for skin sensitisation, Reg Tox and Pharmacol. 86,101-106,
DOS SANTOS, G. G., REINDERS, J., OUWEHAND, K., RUSTEMEYER, T., SCHEPER, R. J. & GIBBS, S. 2009. Progress on the development of human in vitro dendritic cell based assays for assessment of the sensitizing potential of a compound. Toxicol Appl Pharmacol, 236, 372-82.
FORRERYD A, JOHANSSON H, ALBREKT AS, BORREBAECK CA, LINDSTEDT M. 2015. Prediction of chemical respiratory sensitizers using GARD, a novel in vitro assay based on a genomic biomarker signature. PLoS One.11;10(3):e0118808.
JOHANSSON H, LINDSTEDT M, ALBREKT AS, BORREBAECK CA. 2011. A genomic biomarker signature can predict skin sensitizers using a cell-based in vitro alternative to animal tests. BMC Genomics. 8;12:399.
REES B, SPIEKSTRA SW, CARFI M, OUWEHAND K, WILLIAMS CA, CORSINI E, MCLEOD J.D., GIBBS S. 2011. Inter-laboratory study of the in vitro dendritic cell migration assay for identification of contact allergens. Toxicol In Vitro. 25(8), 2124-34.
SAKAGUCHI H, ASHIKAGA T, MIYAZAWA M, YOSHIDA Y, ITO Y, YONEYAMA K, HIROTA M, ITAGAKI H, TOYODA H, SUZUKI H. 2006. Development of an in vitro skin sensitization test using human cell lines; human Cell Line Activation Test (h-CLAT). II. An inter-laboratory study of the h-CLAT. Toxicol In Vitro. 20(5), 774-84.